Organism: Clostridium tetani E88
Source: RegPrecise 3
Regulator type: RNA regulatory element
Size: 1 genes in 1 operons
Method: comparative genomics reconstruction; positions are relative to the first gene's start codon

Regulated operons:
Operon thrZ
  Element: GTTAAAGGCTAAGAA... at -285 (score 112.8)
  thrZ (CTC02286): Threonyl-tRNA synthetase (EC 6.1.1.3)

Regulon: T-box(Thr) regulon
Biological process: Amino acid metabolism
Effector: Thr-tRNA
Regulator family: RF00230
Regulog: T-box(Thr) - Clostridiaceae
